Lipoic acid metabolism in Kluyveromyces lactis NRRL Y-1140
Subsystem of OptFlux repository model iOD907, a genome-scale metabolic model of Kluyveromyces lactis NRRL Y-1140. It holds 4 reactions and 2 genes.

1. R07766 C4 (Octanoyl-[acp]+Apoprotein<=>ProteinN6-(octanoyl)lysine+Acyl-carrierprotein), EC 2.3.1.181
   C16240 Apoprotein + C05752 Octanoyl-[acp] ⇌ C00229_Acyl-carrier protein_HSR + C16236_Protein N6-(octanoyl)lysine_C8H16NOR  (mitochondrial)
   Genes: LIPB_KLLA0D18777g

2. R07769 C4 (Lipoyl-[acp]+Apoprotein<=>ProteinN6-(lipoyl)lysine+Acyl-carrierprotein), EC 2.3.1.181
   C16239 Lipoyl-[acp] + C16240 Apoprotein ⇌ C00229_Acyl-carrier protein_HSR + C16237_Protein N6-(lipoyl)lysine_C8H14NOS2R  (mitochondrial)
   Genes: LIPB_KLLA0D18777g

3. R07767 C4 (ProteinN6-(octanoyl)lysine+2Sulfurdonor+2S-Adenosyl-L-methionine<=>ProteinN6-(lipoyl)lysine+2L-Methionine+25'-Deoxyadenosine), EC 2.8.1.8
   C16236_Protein N6-(octanoyl)lysine_C8H16NOR + 2 C00019 S-Adenosyl-L-methionine + 2 C17023_Sulfur donor ⇌ 2 C00073 L-Methionine + 2 C05198 5'-Deoxyadenosine + C16237_Protein N6-(lipoyl)lysine_C8H14NOS2R  (mitochondrial)
   Genes: LIP5_KLULA_KLLA0F00836g

4. R07768 C4 (Octanoyl-[acp]+2Sulfurdonor+2S-Adenosyl-L-methionine<=>Lipoyl-[acp]+2L-Methionine+25'-Deoxyadenosine), EC 2.8.1.8
   C05752 Octanoyl-[acp] + 2 C00019 S-Adenosyl-L-methionine + 2 C17023_Sulfur donor ⇌ 2 C00073 L-Methionine + C16239 Lipoyl-[acp] + 2 C05198 5'-Deoxyadenosine  (mitochondrial)
   Genes: LIP5_KLULA_KLLA0F00836g

Genes: LIPB_KLLA0D18777g, LIP5_KLULA_KLLA0F00836g